# IL6R mutation
KEGG variant 3570v1, Homo sapiens
Type: Loss of function
Gene: IL6R  interleukin-6 receptor subunit alpha isoform 1 precursor

## Variations
mutations; OmimVar: 147880

## Networks
JAK-STAT signaling (nt06518)

## Diseases
Hyper-IgE syndrome (H01968)

## References
Minegishi Y. Hyper-IgE syndrome, 2021 update. Allergol Int 70:407-414 (2021) PMID:34419355
